EC 2.1.1.44: L-histidine N(alpha)-methyltransferase

Other names: dimethylhistidine N-methyltransferase
Class: Transferases (EC 2.-.-.-) > Transferring one-carbon groups (EC 2.1.-.-) > Methyltransferases (EC 2.1.1.-)
Reaction catalysed:
- L-histidine + 3 S-adenosyl-L-methionine = hercynine + 3 S-adenosyl-L-homocysteine + 3 H(+)
Rhea reactions: L-histidine + 3 S-adenosyl-L-methionine = hercynine + 3 S-adenosyl-L-homocysteine + 3 H(+) (RHEA:38471)
Comments:
- Part of the biosynthetic pathway of ergothioneine.
Cofactors recorded on its proteins: Fe(2+) (4)
Pathways recorded on its proteins:
- Amino-acid biosynthesis; ergothioneine biosynthesis (7)

Swiss-Prot proteins (7 in 7 organisms):
- Aspergillus fumigatus (strain ATCC MYA-4609 / CBS 101355 / FGSC A1100 / Af293) (Neosartorya fumigata): egtA (Q4WZV3)
- Aspergillus oryzae (strain ATCC 42149 / RIB 40) (Yellow koji mold): egt1 (Q2UD95)
- Mycobacterium tuberculosis (strain ATCC 25618 / H37Rv): egtD (P9WN47)
- Mycobacterium tuberculosis (strain CDC 1551 / Oshkosh): egtD (P9WN46)
- Mycolicibacterium smegmatis (strain ATCC 700084 / mc(2)155) (Mycobacterium smegmatis): egtD (A0R5M8)
- Neurospora crassa (strain ATCC 24698 / 74-OR23-1A / CBS 708.71 / DSM 1257 / FGSC 987): egt-1 (Q7RX33)
- Schizosaccharomyces pombe (strain 972 / ATCC 24843) (Fission yeast): egt1 (O94632)
